# DNA excision repair protein ERCC-2
KEGG ortholog K10844
Symbol: ERCC2, XPD
EC: 5.6.2.3

[Pathways]
- Basal transcription factors (map03022)
- Nucleotide excision repair (map03420)

[Diseases]
- Disorders of nucleotide excision repair (H00403)
- Trichothiodystrophy (H00866)
- Xeroderma pigmentosum (H01428)
- Cerebro-oculo-facio-skeletal syndrome (H02570)

[Functional classification]
- KEGG Orthology (KO) > Brite Hierarchies > Protein families: genetic information processing > Transcription machinery
- KEGG Orthology (KO) > Brite Hierarchies > Protein families: genetic information processing > Chromosome and associated proteins
- KEGG Orthology (KO) > Brite Hierarchies > Protein families: genetic information processing > DNA repair and recombination proteins
- Enzymes > 5. Isomerases > 5.6  Isomerases altering macromolecular conformation > 5.6.2  Enzymes altering nucleic acid conformation > 5.6.2.3  DNA 5'-3' helicase
- Transcription machinery > Eukaryotic type > RNA polymerase II system > Basal transcription factors > TFIIH
- Chromosome and associated proteins > Eukaryotic type > Centrosome formation proteins > Spindle formation proteins
- DNA repair and recombination proteins > Eukaryotic type > SSBR (single strand breaks repair) > NER (nucleotide excision repair) > TFIIH complex

[Genes in model organisms]
- Homo sapiens (human): ERCC2
- Mus musculus (house mouse): Ercc2
- Drosophila melanogaster (fruit fly): Xpd
- Caenorhabditis elegans (nematode): xpd-1
- Saccharomyces cerevisiae (budding yeast): RAD3
- Arabidopsis thaliana (thale cress): UVH6
- Rattus norvegicus (rat): Ercc2
- Danio rerio (zebrafish): ercc2
- Schizosaccharomyces pombe (fission yeast): rad15
- Oryza sativa japonica (Japanese rice): 4337788
- Pseudomonas aeruginosa PAO1: PA1866

[Cross-references]
- GO: 0043139

[References]
- Oksenych V and Coin F. The long unwinding road: XPB and XPD helicases in damaged DNA opening. Cell Cycle 9:90-6 (2010) doi:10.4161/cc.9.1.10267
- Ito S et al. MMXD, a TFIIH-independent XPD-MMS19 protein complex involved in chromosome segregation. Mol Cell 39:632-40 (2010) doi:10.1016/j.molcel.2010.07.029
